Branched-chain ketoacid dehydrogenase kinase deficiency

Organism: Homo sapiens
Source: Reactome R-HSA-9912481

Branched-chain ketoacid dehydrogenase kinase deficiency (BCKDKD) is a neurological disorder that arises due to mutations in branched-chain ketoacid dehydrogenase kinase (BCKDK) (Joshi et al 2006; Novarino et al, 2012; Garcia-Cazorla et al, 2014; Tangeraas et al, 2023). BCKDK is a negative regulator of the branched-chain ketoacid dehydrogenase complex (BCKDH), the enzyme responsible for oxidative decarboxylation of branched-chain amino acid derivatives. BCKDK-dependent phosphorylation of serine residues in the E1 alpha subunit of the enzyme BCKDHA inactivates the BCKDH (Popov et al, 1992; Li et al, 2004; Wynn et al, 2004).
Inactivating mutations of BCKDK are associated with impaired intellectual development, microencephaly and autism (Joshi et al 2006; Novarino et al, 2012; Garcia-Cazorla et al, 2014; Tangeraas et al, 2023). Consistent with the role of BCKDK in inhibiting BCKDH activity, inactivating mutations in BCKDK result in higher levels of BCKDH activity and reduced BCAAs in plasma, tissues and urine in mouse models, patients and cell lines (Joshi et al, 2006; Novarino et al, 2012). Symptoms of BCKDK deficiency are alleviated in mouse models by dietary supplementation with a BCAA-enriched diet (Joshi et al, 2006; Novarino et al, 2012).
References, PMID: 36729635, 1377677, 24449431, 22956686, 15166214, 15576032, 16875466

Parent pathway: Diseases of branched-chain amino acid catabolism

Steps:

Step 1: BCKDK loss-of-function mutations do not phosphorylate BCKDH
Failed reaction: it does not take place, and no products form. Normal inputs: 2 ATP + BCKDH
Compartment: mitochondrial matrix
Defective catalyst: BCKDK mutant dimers, lacking its normal [3-methyl-2-oxobutanoate dehydrogenase (acetyl-transferring)] kinase activity (active unit: BCKDK mutant dimers) (EC 2.7.11.4)
Mutations in branched-chain ketoacid dehydrogenase kinase (BCKDK) that disrupt the dimer interface and/or destabilize the protein prevent the inhibitory phosphorylation of the E1 subunit of BCKDH, allowing unregulated oxidative decarboxylation of branched-chain amino acids. This causes a depletion of the essential amino acids and is associated with a disorder known as BCKDK deficiency, characterized by neurological delays, autism, and microencephaly (Novarino et al, 2012; Garcia-Cazorla et al, 2014; Tangeraas et al, 2023).
The following mutations in BCKDK have been identified in patients showing clinical symptoms of BCKDK deficiency, sexhibit decreased kinase activity and reduced or absent levels of phosphorylated substrate BCKDHA: R156*, R224P (Novarino et al, 2012; both designated "pathogenic" or "likely pathogenic" in ClinVar); L389P, R174Gfs1* (Garcia-Carzola et al, 2014; no ClinVar pathogenicity designations).
Where:
  BCKDH = complex of 6 DLD dimer:2xFAD, 12 BCKDHA:BCKDHB tetramer, 24 Lipo-K105-DBT
  DLD dimer:2xFAD = complex of 2 DLD, 2 FAD
  BCKDHA:BCKDHB tetramer = complex of 2 BCKDHA, 2 BCKDHB, 2 TDP, 4 K+
  TDP = thiamine(1+) diphosphate(3-)
  Lipo-K105-DBT: with N6-lipoyl-L-lysine at 105
  BCKDK mutant dimers = any of L389P BCKDK dimer, R156* BCKDK dimer, R174Gfs1* BCKDK dimer, R224P BCKDK dimer
  L389P BCKDK dimer = complex of 2 L389P BCKDK
  R156* BCKDK dimer = complex of 2 R156* BCKDK
  R174Gfs1* BCKDK dimer = complex of 2 R174Gfs1* BCKDK
  R174Gfs1* BCKDK: with Replacement of residues 174 to 174 by G
  R224P BCKDK dimer = complex of 2 R224P BCKDK
References, PMID: 36729635, 24449431, 22956686

Members (5): BCKDHA, BCKDHB, BCKDK, DBT, DLD